Pathway figure: VIRMA and circ_KIAA1429 involved in human cancer progression
Paper: Role of m6A methyltransferase component VIRMA in multiple human cancers (Review). Wei Zhu, et al. Cancer Cell Int. 2021;21:172. PMC7968318, F4
Text mining of the figure suggests these Homo sapiens genes: MYC, CCAT2, ID2, GATA3, VIRMA, CDK1, TNF, YTHDF3, ZEB1

Caption: Mechanisms of VIRMA and circ_KIAA1429 involved in human cancer progression. VIRMA expression could be regulated by miR-143-3p. VIRMA played an important role in tumor cell proliferation, invasion, migration, cell cycle, metastasis, apoptosis resistance, tumorigenesis in an m6A-dependent or m6A-independent manner. The TGF-β, cell cycle, TNF and other signaling pathways were involved in the underlying mechanism. Circ_KIAA1429 can promote HCC through the mechanism of m6A-YTHDF3-Zeb1 pathway. VIRMA, vir-like m6A methyltransferase associated
